Pigx, phosphatidylinositol glycan anchor biosynthesis, class X (Mus musculus)

Lipid-related gene in the LIPID MAPS Proteome Database (LMP006519). Gene ID 72084. UniProt Q99LV7.

Synonyms: 2010319C14Rik; PIG-X
Alternate names: phosphatidylinositol-glycan biosynthesis class X protein; phosphatidylinositol glycan, class X
Map Location: 16 B2 16
Summary: This gene encodes a type I transmembrane protein in the endoplasmic reticulum (ER). The protein is an essential component of glycosylphosphatidylinositol-mannosyltransferase I, which transfers the first of the four mannoses in the GPI-anchor precursors during GPI-anchor biosynthesis. Studies in rat indicate that the protein is translated from a non-AUG translation initiation site. Multiple transcript variants encoding different isoforms have been found for this gene. [provided by RefSeq, Jul 2008]
Function: Essential component of glycosylphosphatidylinositol- mannosyltransferase 1 which transfers the first of the 4 mannoses in the GPI-anchor precursors during GPI-anchor biosynthesis. Probably acts by stabilizing the mannosyltransferase PIGM (By similarity). {ECO:0000250}.
Pathway: Glycolipid biosynthesis; glycosylphosphatidylinositol- anchor biosynthesis.
Ptm: N-glycosylated. {ECO:0000250}.
Similarity: Belongs to the PIGX family. {ECO:0000305}.
Subcellular Location: Endoplasmic reticulum membrane {ECO:0000250}; Single-pass type I membrane protein {ECO:0000250}.
Subunit: Interacts with PIGM. {ECO:0000250}.
KEGG pathways: Glycosylphosphatidylinositol(GPI)-anchor biosynthesis; Metabolic pathways
GO process: GPI anchor biosynthetic process (IEA)
GO component: endoplasmic reticulum membrane (IEA); integral component of membrane (IEA)
Domains: Glycosylphosphatidylinositol-mannosyltransferase I, PIG-X/PBN1